Stilbene Biosynthesis (MetaCyc pathway class)

ModelSEED biochemistry holds 9 reactions in this class.

Broader classes: Phenylpropanoid Derivative Biosynthesis; Secondary Metabolite Biosynthesis

Narrower classes: Stilbene Phytoalexin Biosynthesis

Pathways whose reactions all fall in this class (3):
- pinosylvin metabolism (3 reactions)
- pterostilbene biosynthesis (2 reactions)
- resveratrol biosynthesis (4 reactions)